MNXR108040: UTP:D-tagatose 6-phosphate 1-phosphotransferase

Reaction: UTP + D-tagatofuranose 6-phosphate = UDP + D-tagatofuranose 1,6-bisphosphate + H(+)
Mass and charge balanced.
EC numbers: 2.7.1.11 (6-phosphofructokinase)

The same reaction in each source database:
- KEGG R03238 (UTP:D-tagatose 6-phosphate 1-phosphotransferase): UTP + D-Tagatose 6-phosphate <=> UDP + D-Tagatose 1,6-bisphosphate
- ModelSEED rxn02316 (UTP:D-Tagatose 6-phosphate 1-phosphotransferase; R03238; UTP:D-tagatose 6-phosphate 1-phosphotransferase): UTP + D-Tagatose 6-phosphate = UDP + H+ + D-Tagatose 1,6-biphosphate
- ModelSEED rxn32492 (UTP:D-Tagatose 6-phosphate 1-phosphotransferase; UTP:D-tagatose 6-phosphate 1-phosphotransferase; rxn752_p): UTP + D-Tagatose 6-phosphate = UDP + H+ + D-Tagatose 1,6-biphosphate
